A drug

## Properties
- Formula: C22H32O4. C4H11NO3
- Exact mass: 481.3040
- Mol weight: 481.62

## Efficacy
- Anticoagulant, Antihypertensive, Platelet aggregation inhibitor, Prostaglandin I2 receptor agonist

## Targets
- PTGIR

## Pathways of the targets
- Neuroactive ligand-receptor interaction (hsa04080)
- Vascular smooth muscle contraction (hsa04270)
- Platelet activation (hsa04611)

## Class
- Blood modifier agent
- DG01950  Antithrombotic agent
- DG01712  Antiplatelet agent
- Hormonal agent
- DG01961  Prostaglandin derivative
- DG01810  Prostacycline derivative

The drug described above: Iloprost tromethamine
KEGG drug D08065
Also called: Iloprost trometamol; Ventavis (TN)

## Classification
- Anatomical Therapeutic Chemical (ATC) classification > B BLOOD AND BLOOD FORMING ORGANS > B01 ANTITHROMBOTIC AGENTS > B01A ANTITHROMBOTIC AGENTS > B01AC Platelet aggregation inhibitors excl. heparin > B01AC11 Iloprost
- Drug groups > Blood modifier agent > DG01950  Antithrombotic agent > DG01712  Antiplatelet agent > DG00158  Iloprost
- Drug groups > Hormonal agent > DG01961  Prostaglandin derivative > DG01810  Prostacycline derivative > DG00158  Iloprost
- Target-based classification of drugs > G Protein-coupled receptors > Rhodopsin family > Prostacyclin > PTGIR

## Comment
- Prostacycline derivative
- ATC code: B01AC11
- Chemical structure group: DG00158
- Product (DG00158): D02721<US>

## Cross-references
- CAS: 697225-02-8
- PubChem: 96024757
- LigandBox: D08065
